Dexamethasone (part 16 of 23)
Mus musculus, Comparative Toxicogenomics Database, MeSH D003907

- Dexamethasone affects ATP metabolic process, in 3T3-L1 Cells, Adipocytes (PMID 37337224)
- [Dexamethasone affects ATP metabolic process] which results in decreased abundance of Adenosine Triphosphate, in 3T3-L1 Cells, Adipocytes (PMID 37337224)
- dorsomorphin inhibits the reaction [tianhuang inhibits the reaction [[Dexamethasone affects ATP metabolic process] which results in decreased abundance of Adenosine Triphosphate]], in 3T3-L1 Cells, Adipocytes (PMID 37337224)
- Ruthenium Red inhibits the reaction [tianhuang inhibits the reaction [[Dexamethasone affects ATP metabolic process] which results in decreased abundance of Adenosine Triphosphate]], in 3T3-L1 Cells, Adipocytes (PMID 37337224)
- tianhuang inhibits the reaction [[Dexamethasone affects ATP metabolic process] which results in decreased abundance of Adenosine Triphosphate], in 3T3-L1 Cells, Adipocytes (PMID 37337224)
- Chloroquine inhibits the reaction [Methylmercury Compounds promotes the reaction [[1-Methyl-3-isobutylxanthine co-treated with Dexamethasone co-treated with INS protein] affects autophagy]], in 3T3-L1 Cells (PMID 36708982)
- Methylmercury Compounds promotes the reaction [[1-Methyl-3-isobutylxanthine co-treated with Dexamethasone co-treated with INS protein] affects autophagy], in 3T3-L1 Cells (PMID 36708982)
- Dexamethasone inhibits the reaction [Spider Venoms results in increased behavioral response to pain], in Foot (PMID 30261224)
- Dexamethasone affects bile acid biosynthetic process, in Ileum (PMID 29222744)
- Dexamethasone affects bile acid biosynthetic process, in Liver (PMID 29222744)
- [Dexamethasone affects bile acid biosynthetic process] which results in decreased abundance of Chenodeoxycholic Acid, in Liver (PMID 29222744)
- [Dexamethasone affects bile acid biosynthetic process] which results in decreased abundance of Deoxycholic Acid, in Liver (PMID 29222744)
- [Dexamethasone affects bile acid biosynthetic process] which results in decreased abundance of hyodeoxycholic acid, in Liver (PMID 29222744)
- [Dexamethasone affects bile acid biosynthetic process] which results in decreased abundance of muricholic acid, in Liver (PMID 29222744)
- [Dexamethasone affects bile acid biosynthetic process] which results in decreased abundance of Taurochenodeoxycholic Acid, in Ileum (PMID 29222744)
- [Dexamethasone affects bile acid biosynthetic process] which results in decreased abundance of Taurochenodeoxycholic Acid, in Liver (PMID 29222744)
- [Dexamethasone affects bile acid biosynthetic process] which results in decreased abundance of Taurodeoxycholic Acid, in Liver (PMID 29222744)
- [Dexamethasone affects bile acid biosynthetic process] which results in decreased abundance of Ursodeoxycholic Acid, in Liver (PMID 29222744)
- [Dexamethasone affects bile acid biosynthetic process] which results in decreased abundance of ursodoxicoltaurine, in Liver (PMID 29222744)
- [Dexamethasone affects bile acid biosynthetic process] which results in increased abundance of Deoxycholic Acid, in Ileum (PMID 29222744)
- [Dexamethasone affects bile acid biosynthetic process] which results in increased abundance of hyodeoxycholic acid, in Ileum (PMID 29222744)
- [Dexamethasone affects bile acid biosynthetic process] which results in increased abundance of muricholic acid, in Ileum (PMID 29222744)
- [Dexamethasone affects bile acid biosynthetic process] which results in increased abundance of Taurodeoxycholic Acid, in Ileum (PMID 29222744)
- [Dexamethasone affects bile acid biosynthetic process] which results in increased abundance of tauromuricholic acid, in Ileum (PMID 29222744)
- [Dexamethasone affects bile acid biosynthetic process] which results in increased abundance of tauromuricholic acid, in Liver (PMID 29222744)
- [Dexamethasone affects bile acid biosynthetic process] which results in increased abundance of ursodoxicoltaurine, in Ileum (PMID 29222744)
- [Dexamethasone co-treated with Ibuprofen] affects bile acid biosynthetic process, in Ileum (PMID 29222744)
- [Dexamethasone co-treated with Ibuprofen] affects bile acid biosynthetic process, in Liver (PMID 29222744)
- [[Dexamethasone co-treated with Ibuprofen] affects bile acid biosynthetic process] which results in decreased abundance of Chenodeoxycholic Acid, in Liver (PMID 29222744)
- [[Dexamethasone co-treated with Ibuprofen] affects bile acid biosynthetic process] which results in decreased abundance of Cholic Acid, in Liver (PMID 29222744)
- [[Dexamethasone co-treated with Ibuprofen] affects bile acid biosynthetic process] which results in decreased abundance of Deoxycholic Acid, in Liver (PMID 29222744)
- [[Dexamethasone co-treated with Ibuprofen] affects bile acid biosynthetic process] which results in decreased abundance of hyodeoxycholic acid, in Liver (PMID 29222744)
- [[Dexamethasone co-treated with Ibuprofen] affects bile acid biosynthetic process] which results in decreased abundance of muricholic acid, in Liver (PMID 29222744)
- [[Dexamethasone co-treated with Ibuprofen] affects bile acid biosynthetic process] which results in decreased abundance of Taurochenodeoxycholic Acid, in Liver (PMID 29222744)
- [[Dexamethasone co-treated with Ibuprofen] affects bile acid biosynthetic process] which results in decreased abundance of Taurodeoxycholic Acid, in Liver (PMID 29222744)
- [[Dexamethasone co-treated with Ibuprofen] affects bile acid biosynthetic process] which results in decreased abundance of Ursodeoxycholic Acid, in Liver (PMID 29222744)
- [[Dexamethasone co-treated with Ibuprofen] affects bile acid biosynthetic process] which results in decreased abundance of ursodoxicoltaurine, in Liver (PMID 29222744)
- [[Dexamethasone co-treated with Ibuprofen] affects bile acid biosynthetic process] which results in increased abundance of Deoxycholic Acid, in Ileum (PMID 29222744)
- [[Dexamethasone co-treated with Ibuprofen] affects bile acid biosynthetic process] which results in increased abundance of hyodeoxycholic acid, in Ileum (PMID 29222744)
- [[Dexamethasone co-treated with Ibuprofen] affects bile acid biosynthetic process] which results in increased abundance of muricholic acid, in Ileum (PMID 29222744)
- [[Dexamethasone co-treated with Ibuprofen] affects bile acid biosynthetic process] which results in increased abundance of Taurodeoxycholic Acid, in Ileum (PMID 29222744)
- [[Dexamethasone co-treated with Ibuprofen] affects bile acid biosynthetic process] which results in increased abundance of tauromuricholic acid, in Liver (PMID 29222744)
- [[Dexamethasone co-treated with Ibuprofen] affects bile acid biosynthetic process] which results in increased abundance of ursodoxicoltaurine, in Ileum (PMID 29222744)
- [[Ibuprofen co-treated with Dexamethasone] affects bile acid biosynthetic process] which results in decreased abundance of Taurochenodeoxycholic Acid, in Ileum (PMID 29222744)
- [[Ibuprofen co-treated with Dexamethasone] affects bile acid biosynthetic process] which results in increased abundance of tauromuricholic acid, in Ileum (PMID 29222744)
- [Ascorbic Acid co-treated with beta-glycerophosphoric acid co-treated with Dexamethasone co-treated with INS1 protein co-treated with Firemaster 550] results in decreased bone mineralization, in Bone Marrow Cells, Cells, Cultured (PMID 25062436)
- bisphenol A diglycidyl ether inhibits the reaction [Dexamethasone results in decreased bone mineralization], in Femur (PMID 31709877)
- Dexamethasone results in decreased bone mineralization, in Femur (PMID 31709877)
- Dexamethasone results in decreased bone mineralization, in Osteoblasts, Cell Line, Transformed (PMID 39986363)
- protosappanin B inhibits the reaction [Dexamethasone results in decreased bone mineralization], in Osteoblasts, Cell Line, Transformed (PMID 39986363)
- XAV939 inhibits the reaction [protosappanin B inhibits the reaction [Dexamethasone results in decreased bone mineralization]], in Osteoblasts, Cell Line, Transformed (PMID 39986363)
- [1-Methyl-3-isobutylxanthine co-treated with Dexamethasone co-treated with INS1 protein] results in increased brown fat cell differentiation, in Cells, Cultured (PMID 32417366)
- [INS1 protein co-treated with Triiodothyronine co-treated with Dexamethasone co-treated with 1-Methyl-3-isobutylxanthine co-treated with Indomethacin] results in increased brown fat cell differentiation, in Adipose Tissue, White, Stromal Cells, Cells, Cultured (PMID 25761413)
- Resveratrol affects the reaction [[INS1 protein co-treated with Triiodothyronine co-treated with Dexamethasone co-treated with 1-Methyl-3-isobutylxanthine co-treated with Indomethacin] results in increased brown fat cell differentiation], in Adipose Tissue, White, Stromal Cells, Cells, Cultured (PMID 25761413)
- [Triiodothyronine co-treated with Rosiglitazone co-treated with INS1 protein co-treated with Dexamethasone co-treated with 1-Methyl-3-isobutylxanthine] results in increased brown fat cell differentiation, in 3T3-L1 Cells (PMID 26972250)
- Dexamethasone results in decreased calcium-mediated signaling, in T-Lymphocytes, Hybridomas (PMID 8648096)
- Dexamethasone results in decreased calcium-mediated signaling, in Spleen, T-Lymphocytes, Cells, Cultured (PMID 8648096)
- Dexamethasone affects cell cycle, in Mast Cells, Cell Line (PMID 10335920)
- Dexamethasone promotes the reaction [1,25-dihydroxyvitamin D results in decreased cell cycle], in Epithelial Cells, Cell Line, Tumor (PMID 11751517)
- Dexamethasone results in decreased cell cycle, in Thymus Gland, Cell Line, Tumor (PMID 1641906)
- Dexamethasone results in decreased cell cycle, in Bone Marrow, Hematopoietic Stem Cells, Cell Line (PMID 12734332)
- Dexamethasone results in decreased cell cycle, in Hippocampus, Cell Line (PMID 18395440)
- benzamide promotes the reaction [Dexamethasone results in increased cell death], in Cell Line, Tumor (PMID 2429833)
- Colforsin inhibits the reaction [Dexamethasone results in increased cell death], in Pancreas, Cells, Cultured (PMID 16644695)
- Colforsin inhibits the reaction [Dexamethasone results in increased cell death], in Pancreas, Cell Line (PMID 16644695)
- decamethrin inhibits the reaction [Dexamethasone results in increased cell death], in Pancreas, Cell Line (PMID 16644695)
- [Dexamethasone co-treated with Ibuprofen] results in increased cell death, in Jejunum (PMID 29222744)
- [Dexamethasone co-treated with Ibuprofen] results in increased cell death, in Intestine, Small (PMID 29222744)
- Dexamethasone inhibits the reaction [[9-cis-retinal results in increased cellular response to high light intensity] which results in increased cell death], in Photoreceptor Cells, Cell Line (PMID 24519941)
- Dexamethasone results in increased cell death, in Cell Line, Tumor (PMID 2429833)
- Dexamethasone results in increased cell death, in Pancreas, Cell Line (PMID 16644695)
- Dexamethasone results in increased cell death, in Pancreas, Cells, Cultured (PMID 16644695)
- Exenatide inhibits the reaction [Dexamethasone results in increased cell death], in Pancreas, Cells, Cultured (PMID 16644695)
- Exenatide inhibits the reaction [Dexamethasone results in increased cell death], in Pancreas, Cell Line (PMID 16644695)
- KT 5720 inhibits the reaction [Exenatide inhibits the reaction [Dexamethasone results in increased cell death]], in Pancreas, Cells, Cultured (PMID 16644695)
- KT 5720 inhibits the reaction [Exenatide inhibits the reaction [Dexamethasone results in increased cell death]], in Pancreas, Cell Line (PMID 16644695)
- Mifepristone inhibits the reaction [[Dexamethasone co-treated with Ibuprofen] results in increased cell death], in Jejunum (PMID 29222744)
- N-(2-(4-bromocinnamylamino)ethyl)-5-isoquinolinesulfonamide inhibits the reaction [Exenatide inhibits the reaction [Dexamethasone results in increased cell death]], in Pancreas, Cells, Cultured (PMID 16644695)
- N-(2-(4-bromocinnamylamino)ethyl)-5-isoquinolinesulfonamide inhibits the reaction [Exenatide inhibits the reaction [Dexamethasone results in increased cell death]], in Pancreas, Cell Line (PMID 16644695)
- Tacrolimus inhibits the reaction [Dexamethasone results in increased cell death], in Pancreas, Cell Line (PMID 16644695)
- [1-Methyl-3-isobutylxanthine co-treated with Dexamethasone co-treated with INS protein] results in increased cell differentiation, in 3T3-L1 Cells (PMID 14984747, 15748605)
- [Dexamethasone co-treated with 1-Methyl-3-isobutylxanthine co-treated with INS] results in increased cell differentiation, in 3T3-L1 Cells (PMID 11416043)
- Dexamethasone results in decreased cell differentiation, in Erythroid Cells, Cell Line, Tumor (PMID 6882797)
- Dexamethasone results in decreased cell differentiation, in Lymphoid Tissue, Dendritic Cells (PMID 16330256)
- Dexamethasone results in decreased cell differentiation, in Liver, Dendritic Cells (PMID 16330256)
- Dexamethasone results in decreased cell differentiation, in Bone Marrow Cells, Hematopoietic Stem Cells (PMID 16330256)
- Dexamethasone results in increased cell differentiation, in Myeloid Cells, Cell Line, Tumor (PMID 7517174)
- Glucose inhibits the reaction [[1-Methyl-3-isobutylxanthine co-treated with Dexamethasone co-treated with INS] results in increased cell differentiation], in 3T3-L1 Cells (PMID 14984747)
- [octanoic acid co-treated with Dexamethasone] results in increased cell differentiation, in 3T3-L1 Cells (PMID 14984747)
- PD 068235 inhibits the reaction [[Dexamethasone co-treated with 1-Methyl-3-isobutylxanthine co-treated with INS protein] results in increased cell differentiation], in 3T3-L1 Cells (PMID 11416043)
- [SB 203580 results in decreased activity of MAPK14 protein] inhibits the reaction [[octanoic acid co-treated with Dexamethasone] results in increased cell differentiation], in 3T3-L1 Cells (PMID 14984747)
- 2-(4-morpholinyl)-8-phenyl-4H-1-benzopyran-4-one promotes the reaction [Dexamethasone results in decreased cell growth], in Osteoblasts, Cell Line (PMID 28940008)
- CDKN1A protein affects the reaction [Dexamethasone results in decreased cell growth], in Osteoblasts, Cell Line (PMID 28940008)
- Dexamethasone results in decreased cell growth, in Osteoblasts, Cell Line (PMID 28940008)
- IGF1 protein inhibits the reaction [Dexamethasone results in decreased cell growth], in Osteoblasts, Cell Line (PMID 28940008)
- [Dexamethasone co-treated with Acetylcysteine] inhibits the reaction [Chlorine results in increased cell migration], in Lung, Neutrophils (PMID 25497111)
- Dexamethasone inhibits the reaction [Chlorine results in increased cell migration], in Lung, Neutrophils (PMID 25497111)
- Dexamethasone inhibits the reaction [Lipopolysaccharides results in increased cell migration], in RAW 264.7 Cells (PMID 33157413)
- Dexamethasone inhibits the reaction [Ovalbumin results in increased cell migration], in Nose (PMID 31669322)
- Dexamethasone inhibits the reaction [[Ovalbumin results in increased cell migration] which results in increased eosinophil migration], in Nose (PMID 31669322)
- 5,7-dihydroxy-2-methyl-8-(4-(3-hydroxy-1-methyl)-piperidinyl)-4H-1-benzopyran-4-one inhibits the reaction [[INS1 protein co-treated with 1-Methyl-3-isobutylxanthine co-treated with Dexamethasone] results in increased cell population proliferation], in 3T3-L1 Cells (PMID 24646949)
- 5,7-dihydroxy-2-methyl-8-(4-(3-hydroxy-1-methyl)-piperidinyl)-4H-1-benzopyran-4-one inhibits the reaction [[INS1 protein co-treated with 1-Methyl-3-isobutylxanthine co-treated with Dexamethasone] results in increased cell population proliferation], in Embryo, Mammalian, Cell Line, Tumor (PMID 24646949)
- Dexamethasone inhibits the reaction [Estradiol results in increased cell population proliferation], in Uterus (PMID 29624291)
- Dexamethasone inhibits the reaction [pirinixic acid results in increased cell population proliferation], in Liver, Hepatocytes (PMID 11162775)
- Dexamethasone inhibits the reaction [Tetradecanoylphorbol Acetate results in increased cell population proliferation], in Ear, Epidermis (PMID 29458014)
- Dexamethasone inhibits the reaction [Tetradecanoylphorbol Acetate results in increased cell population proliferation], in Ear, Dermis (PMID 29458014)
- [Dexamethasone promotes the reaction [1,25-dihydroxyvitamin D results in decreased activity of MAPK1 protein]] which results in decreased cell population proliferation, in Epithelial Cells, Cell Line, Tumor (PMID 11751517)
- [Dexamethasone promotes the reaction [1,25-dihydroxyvitamin D results in decreased activity of MAPK3 protein]] which results in decreased cell population proliferation, in Epithelial Cells, Cell Line, Tumor (PMID 11751517)
- Dexamethasone results in decreased cell population proliferation, in Osteoblasts, Cells, Cultured (PMID 6832067)
- Dexamethasone results in decreased cell population proliferation, in Mast Cells, Cell Line (PMID 10335920)
- Dexamethasone results in decreased cell population proliferation, in Bone and Bones, Cells, Cultured (PMID 6689138)
- Dexamethasone results in decreased cell population proliferation, in Hippocampus, Cell Line (PMID 18395440)
- Dexamethasone results in decreased cell population proliferation, in Osteoblasts, Cell Line (PMID 26468166)
- Dexamethasone results in decreased cell population proliferation, in Osteocytes, Cell Line (PMID 30878453)
- Dexamethasone results in decreased cell population proliferation, in Osteoblasts, Cell Line, Transformed (PMID 39986363)
- [Dexamethasone results in decreased DNA replication] which results in decreased cell population proliferation, in Osteoblasts, Cell Line, Transformed (PMID 39986363)
- [Genistein affects the susceptibility to Dexamethasone] affects the reaction [Estradiol results in increased cell population proliferation], in Uterus (PMID 29624291)
- [INS1 protein co-treated with 1-Methyl-3-isobutylxanthine co-treated with Dexamethasone] results in increased cell population proliferation, in 3T3-L1 Cells (PMID 24646949)
- [INS1 protein co-treated with 1-Methyl-3-isobutylxanthine co-treated with Dexamethasone] results in increased cell population proliferation, in Embryo, Mammalian, Cell Line, Tumor (PMID 24646949)
- [INS1 protein co-treated with Dexamethasone co-treated with 1-Methyl-3-isobutylxanthine] results in increased cell population proliferation, in 3T3 Cells (PMID 24576443)
- [INS1 protein co-treated with Dexamethasone co-treated with 1-Methyl-3-isobutylxanthine] results in increased cell population proliferation, in Fibroblasts, Cells, Cultured (PMID 24576443)
- [lanthanide nitrate affects the reaction [[1-Methyl-3-isobutylxanthine co-treated with Dexamethasone co-treated with Insulin] results in increased fat cell differentiation]] which results in increased cell population proliferation, in 3T3-L1 Cells (PMID 36065135)
- Melatonin inhibits the reaction [Dexamethasone results in decreased cell population proliferation], in Hippocampus, Cell Line (PMID 18395440)
- naringin inhibits the reaction [Dexamethasone results in decreased cell population proliferation], in Osteocytes, Cell Line (PMID 30878453)
- potassium chromate(VI) inhibits the reaction [[INS1 protein co-treated with Dexamethasone co-treated with 1-Methyl-3-isobutylxanthine] results in increased cell population proliferation], in 3T3 Cells (PMID 24576443)
- potassium chromate(VI) inhibits the reaction [[INS1 protein co-treated with Dexamethasone co-treated with 1-Methyl-3-isobutylxanthine] results in increased cell population proliferation], in Fibroblasts, Cells, Cultured (PMID 24576443)
- protosappanin B inhibits the reaction [Dexamethasone results in decreased cell population proliferation], in Osteoblasts, Cell Line, Transformed (PMID 39986363)
- protosappanin B inhibits the reaction [[Dexamethasone results in decreased DNA replication] which results in decreased cell population proliferation], in Osteoblasts, Cell Line, Transformed (PMID 39986363)
- [Rosiglitazone co-treated with Dexamethasone co-treated with 1-Methyl-3-isobutylxanthine co-treated with INS1 protein] results in increased cell population proliferation, in 3T3-L1 Cells (PMID 34323617)
- Dexamethasone affects cellular calcium ion homeostasis, in 3T3-L1 Cells, Adipocytes, Mitochondria (PMID 37337224)
- [Dexamethasone affects cellular calcium ion homeostasis] which results in decreased abundance of Calcium, in 3T3-L1 Cells, Adipocytes, Mitochondria (PMID 37337224)
- dorsomorphin inhibits the reaction [tianhuang inhibits the reaction [[Dexamethasone affects cellular calcium ion homeostasis] which results in decreased abundance of Calcium]], in 3T3-L1 Cells, Adipocytes, Mitochondria (PMID 37337224)
- Ruthenium Red inhibits the reaction [tianhuang inhibits the reaction [[Dexamethasone affects cellular calcium ion homeostasis] which results in decreased abundance of Calcium]], in 3T3-L1 Cells, Adipocytes, Mitochondria (PMID 37337224)
- tianhuang inhibits the reaction [[Dexamethasone affects cellular calcium ion homeostasis] which results in decreased abundance of Calcium], in 3T3-L1 Cells, Adipocytes, Mitochondria (PMID 37337224)
- Dexamethasone inhibits the reaction [Paraquat results in increased cellular extravasation], in Kidney (PMID 36031164)
- [licarin A affects the susceptibility to [INS protein co-treated with 1-Methyl-3-isobutylxanthine co-treated with Dexamethasone]] which results in increased cellular lipid catabolic process, in Mesenchymal Stem Cells, Cell Line, Tumor (PMID 29288687)
- [[licarin A affects the susceptibility to [INS protein co-treated with 1-Methyl-3-isobutylxanthine co-treated with Dexamethasone]] which results in increased cellular lipid catabolic process] which results in increased secretion of Glycerol, in Mesenchymal Stem Cells, Cell Line, Tumor (PMID 29288687)
- 5-chloro-1-(4-chlorobenzyl)-3-(phenylthio)indole-2-carboxylic acid promotes the reaction [[[Dexamethasone co-treated with 1-Methyl-3-isobutylxanthine co-treated with INS1 protein] affects cellular lipid metabolic process] which results in increased abundance of Lipids], in Skull, Bone Marrow, Stromal Cells, Cell Line (PMID 34323617)
- acetyl methyl tetramethyl tetralin promotes the reaction [[[Dexamethasone co-treated with 1-Methyl-3-isobutylxanthine co-treated with INS1 protein] affects cellular lipid metabolic process] which results in increased abundance of Lipids], in Skull, Bone Marrow, Stromal Cells, Cell Line (PMID 34323617)
- Alitretinoin inhibits the reaction [[[Dexamethasone co-treated with 1-Methyl-3-isobutylxanthine co-treated with INS1 protein] affects cellular lipid metabolic process] which results in increased abundance of Lipids], in 3T3-L1 Cells (PMID 34323617)
- Alitretinoin promotes the reaction [[[Dexamethasone co-treated with 1-Methyl-3-isobutylxanthine co-treated with INS1 protein] affects cellular lipid metabolic process] which results in increased abundance of Lipids], in Skull, Bone Marrow, Stromal Cells, Cell Line (PMID 34323617)
- Allethrins promotes the reaction [[[Dexamethasone co-treated with 1-Methyl-3-isobutylxanthine co-treated with INS1 protein] affects cellular lipid metabolic process] which results in increased abundance of Lipids], in 3T3-L1 Cells (PMID 34323617)
- Allethrins promotes the reaction [[[Dexamethasone co-treated with 1-Methyl-3-isobutylxanthine co-treated with INS1 protein] affects cellular lipid metabolic process] which results in increased abundance of Lipids], in Skull, Bone Marrow, Stromal Cells, Cell Line (PMID 34323617)
- candesartan cilexetil promotes the reaction [[[Dexamethasone co-treated with 1-Methyl-3-isobutylxanthine co-treated with INS1 protein] affects cellular lipid metabolic process] which results in increased abundance of Lipids], in 3T3-L1 Cells (PMID 34323617)
- candesartan cilexetil promotes the reaction [[[Dexamethasone co-treated with 1-Methyl-3-isobutylxanthine co-treated with INS1 protein] affects cellular lipid metabolic process] which results in increased abundance of Lipids], in Skull, Bone Marrow, Stromal Cells, Cell Line (PMID 34323617)
- Corticosterone promotes the reaction [[[Dexamethasone co-treated with 1-Methyl-3-isobutylxanthine co-treated with INS1 protein] affects cellular lipid metabolic process] which results in increased abundance of Lipids], in Skull, Bone Marrow, Stromal Cells, Cell Line (PMID 34323617)
- cyazofamid promotes the reaction [[[Dexamethasone co-treated with 1-Methyl-3-isobutylxanthine co-treated with INS1 protein] affects cellular lipid metabolic process] which results in increased abundance of Lipids], in 3T3-L1 Cells (PMID 34323617)
- cyazofamid promotes the reaction [[[Dexamethasone co-treated with 1-Methyl-3-isobutylxanthine co-treated with INS1 protein] affects cellular lipid metabolic process] which results in increased abundance of Lipids], in Skull, Bone Marrow, Stromal Cells, Cell Line (PMID 34323617)
- d,d-T80-prallethrin promotes the reaction [[[Dexamethasone co-treated with 1-Methyl-3-isobutylxanthine co-treated with INS1 protein] affects cellular lipid metabolic process] which results in increased abundance of Lipids], in Skull, Bone Marrow, Stromal Cells, Cell Line (PMID 34323617)
- dexamethasone 21-phosphate promotes the reaction [[[Dexamethasone co-treated with 1-Methyl-3-isobutylxanthine co-treated with INS1 protein] affects cellular lipid metabolic process] which results in increased abundance of Lipids], in Skull, Bone Marrow, Stromal Cells, Cell Line (PMID 34323617)
- [Dexamethasone co-treated with 1-Methyl-3-isobutylxanthine co-treated with INS1 protein] affects cellular lipid metabolic process, in 3T3-L1 Cells (PMID 34323617)
- [Dexamethasone co-treated with 1-Methyl-3-isobutylxanthine co-treated with INS1 protein] affects cellular lipid metabolic process, in Skull, Bone Marrow, Stromal Cells, Cell Line (PMID 34323617)
- [[Dexamethasone co-treated with 1-Methyl-3-isobutylxanthine co-treated with INS1 protein] affects cellular lipid metabolic process] which results in increased abundance of Lipids, in 3T3-L1 Cells (PMID 34323617)
- [[Dexamethasone co-treated with 1-Methyl-3-isobutylxanthine co-treated with INS1 protein] affects cellular lipid metabolic process] which results in increased abundance of Lipids, in Skull, Bone Marrow, Stromal Cells, Cell Line (PMID 34323617)
- dibutyldichlorotin inhibits the reaction [[[Dexamethasone co-treated with 1-Methyl-3-isobutylxanthine co-treated with INS1 protein] affects cellular lipid metabolic process] which results in increased abundance of Lipids], in 3T3-L1 Cells (PMID 34323617)
- dibutyldichlorotin promotes the reaction [[[Dexamethasone co-treated with 1-Methyl-3-isobutylxanthine co-treated with INS1 protein] affects cellular lipid metabolic process] which results in increased abundance of Lipids], in Skull, Bone Marrow, Stromal Cells, Cell Line (PMID 34323617)
- disodium (R,R)-5-(2-((2-(3-chlorophenyl)-2-hydroxyethyl)-amino)propyl)-1,3-benzodioxole-2,3-dicarboxylate inhibits the reaction [[[Dexamethasone co-treated with 1-Methyl-3-isobutylxanthine co-treated with INS1 protein] affects cellular lipid metabolic process] which results in increased abundance of Lipids], in Skull, Bone Marrow, Stromal Cells, Cell Line (PMID 34323617)
- Fenthion promotes the reaction [[[Dexamethasone co-treated with 1-Methyl-3-isobutylxanthine co-treated with INS1 protein] affects cellular lipid metabolic process] which results in increased abundance of Lipids], in 3T3-L1 Cells (PMID 34323617)
- Fenthion promotes the reaction [[[Dexamethasone co-treated with 1-Methyl-3-isobutylxanthine co-treated with INS1 protein] affects cellular lipid metabolic process] which results in increased abundance of Lipids], in Skull, Bone Marrow, Stromal Cells, Cell Line (PMID 34323617)
- Firemaster 550 promotes the reaction [[[Dexamethasone co-treated with 1-Methyl-3-isobutylxanthine co-treated with INS1 protein] affects cellular lipid metabolic process] which results in increased abundance of Lipids], in 3T3-L1 Cells (PMID 34323617)
- Firemaster 550 promotes the reaction [[[Dexamethasone co-treated with 1-Methyl-3-isobutylxanthine co-treated with INS1 protein] affects cellular lipid metabolic process] which results in increased abundance of Lipids], in Skull, Bone Marrow, Stromal Cells, Cell Line (PMID 34323617)
- honokiol promotes the reaction [[[Dexamethasone co-treated with 1-Methyl-3-isobutylxanthine co-treated with INS1 protein] affects cellular lipid metabolic process] which results in increased abundance of Lipids], in Skull, Bone Marrow, Stromal Cells, Cell Line (PMID 34323617)
- LG 100268 promotes the reaction [[[Dexamethasone co-treated with 1-Methyl-3-isobutylxanthine co-treated with INS1 protein] affects cellular lipid metabolic process] which results in increased abundance of Lipids], in Skull, Bone Marrow, Stromal Cells, Cell Line (PMID 34323617)
- LG 100754 promotes the reaction [[[Dexamethasone co-treated with 1-Methyl-3-isobutylxanthine co-treated with INS1 protein] affects cellular lipid metabolic process] which results in increased abundance of Lipids], in Skull, Bone Marrow, Stromal Cells, Cell Line (PMID 34323617)
- magnolol promotes the reaction [[[Dexamethasone co-treated with 1-Methyl-3-isobutylxanthine co-treated with INS1 protein] affects cellular lipid metabolic process] which results in increased abundance of Lipids], in 3T3-L1 Cells (PMID 34323617)
